Type: protein
Organism: Homo sapiens

Targets:
- [this protein] up-regulates the activity of GNA14 by binding. PMID 31160049
- [this protein] up-regulates the activity of GNA15 by binding. PMID 35302493
- [this protein] up-regulates the activity of GNAI1 by binding. PMID 35302493, PMID 31160049
- [this protein] up-regulates the activity of GNAI2 by binding. PMID 35302493
- [this protein] up-regulates the activity of GNAI3 by binding. PMID 31160049
- [this protein] up-regulates the activity of GNAO1 by binding. PMID 31160049, PMID 37742189, PMID 35302493
- [this protein] up-regulates the activity of GNAZ by binding. PMID 31160049, PMID 35302493

Regulator: HTR1B
Identifier: P28222
Protein name: 5-hydroxytryptamine receptor 1B